Pathway: UDP-N-acetyl-alpha-D-glucosamine biosynthesis
Organism: Acinetobacter baylyi (strain ATCC 33305 / BD413 / ADP1)

Class: Nucleotide-sugar biosynthesis

Sub-pathway: N-acetyl-alpha-D-glucosamine 1-phosphate from alpha-D-glucosamine 6-phosphate (route II)
Step 2 of 2: Bifunctional protein GlmU, gene glmU (ACIAD3575), UniProt Q6F6U9, EC 2.7.7.23, 2.3.1.157
  alpha-D-glucosamine 1-phosphate + acetyl-CoA = N-acetyl-alpha-D-glucosamine 1-phosphate + CoA + H(+) [RHEA:13725]
  N-acetyl-alpha-D-glucosamine 1-phosphate + UTP + H(+) = UDP-N-acetyl-alpha-D-glucosamine + diphosphate [RHEA:13509]
  Cofactors: Mg(2+)
  Location: Cytoplasm
  Evidence for the pathway: by sequence model

Sub-pathway: UDP-N-acetyl-alpha-D-glucosamine from N-acetyl-alpha-D-glucosamine 1-phosphate
Step 1 of 1: Bifunctional protein GlmU, gene glmU (ACIAD3575), UniProt Q6F6U9, EC 2.7.7.23, 2.3.1.157
  alpha-D-glucosamine 1-phosphate + acetyl-CoA = N-acetyl-alpha-D-glucosamine 1-phosphate + CoA + H(+) [RHEA:13725]
  N-acetyl-alpha-D-glucosamine 1-phosphate + UTP + H(+) = UDP-N-acetyl-alpha-D-glucosamine + diphosphate [RHEA:13509]
  Cofactors: Mg(2+)
  Location: Cytoplasm
  Evidence for the pathway: by sequence model
